Cell-Free DNA in Rheumatoid Arthritis
Cell-Free DNA in Rheumatoid Arthritis. Teppei Hashimoto, et al. Int J Mol Sci. 2021 Aug;22(16):8941. PMC8396202, F2

Recognition of self-DNA by DNA sensing receptors. Toll-like receptor 9 (TLR9) recognizes CpG motifs in cell-free DNA (cfDNA) and activates the transcription factor nuclear factor (NF)-κB and interferon regulatory factor (IRF)-7 through the myeloid differentiation primary response gene 88 (MyD88)-dependent pathway. cGAS, a cytosolic DNA sensor, catalyzes the synthesis of cyclic GMP-AMP (cGAMP) from ATP and GTP. 2′3-cGAMP binds to the endoplasmic reticulum (ER) adaptor, stimulator of interferon genes (STING). STING then activates kinase TANK-binding kinase 1 (TBK1) and IκB kinase (IKK) that phosphorylate the transcription factor IRF3 to turn on the expression of NF-κB and other in and IL-6. The absent in melanoma-2 (AIM2) inflammasome recognizes self-DNA and activates apoptosis-associated speck-like protein containing CARD (ASC), resulting in the secretion of IL-1β and IL-18.

Candidate Homo sapiens genes, from OCR of the figure and alias matching: IRAK1, IRF7, TLR9, MYD88, IRAK4, TRAF6, CGAS, TBK1, IRF3, AIM2, IL18
